Reaction: alpha-maltotetraose (MNXM1104617) = Maltosyltrehalose (MNXM148336)
Not balanced or not checked.

The same reaction in each source database:
- BiGG: Maltosyltrehalose = Maltotetraose

Names: Maltooligosyltrehalose synthase (maltotetraose)

Source identifiers: BiGG MOTS1
MetaNetX MNXR101711
